THOC5 (Homo sapiens): relations recorded in PhosphoSitePlus

THOC5 has its phosphorylation controlled by ATM [PMID 17525332, 18452278, 18669648, 19413330, 19415658, 19651622 and 29 more]; PDGFRB [PMID 18373705, 23032722, 26919114]; PRKCA [PMID 15221008]; SRC [PMID 18373705, 23032722, 26919114].